7SK snRNA methylphosphate capping enzyme (gene MEPCE, UniProt Q7L2J0, HMDBP09018, locus 7q22.1); also called Bicoid-interacting protein 3 homolog, Bin3 homolog, MePCE

Organism: Homo sapiens
EC: 2.1.1.-
General function: Involved in methyltransferase activity
Specific function: S-adenosyl-L-methionine-dependent methyltransferase that adds a methylphosphate cap at the 5'-end of 7SK snRNA, leading to stabilize it
Domains: Bin3 (PF06859)

Associated metabolites:
S-Adenosylmethionine

Gene Ontology:
Function: transferase activity, transferring one-carbon groups; catalytic activity; transferase activity; methyltransferase activity

References:
PMID 14702039, PMID 15489334, PMID 15592455, PMID 18669648, PMID 19690332, PMID 18691976, PMID 19369195, PMID 17081983, PMID 18187866, PMID 19413330, PMID 16964243, PMID 18220336, PMID 12690205, PMID 17643375, PMID 12358911